Enzyme: PR:000029237
Species: Saccharomyces cerevisiae
Database: iPTMnet
Note: the organism is that of the substrates

Substrates (phosphorylation sites) (1):
- MAD3 (Mad3p): S303 (PRO); S337 (PRO); PMID 17504936
